Uncharacterized protein ykgE (ykgE, b0306, UniProt P77252)

Organism: Escherichia coli K-12 MG1655
General function: Energy production and conversion
Specific function: Specific function unknown

Reactions:
L-Lactic acid + Menaquinone 8 => Menaquinol 8 + Pyruvic acid

Metabolites:
L-Lactic acid; Menaquinol 8; Pyruvic acid; Ubiquinol-8; Ubiquinone-8

References:
PMID 9278503, PMID 19201793, PMID 16738553